formate-nitrite transporter family protein
KEGG ortholog K21990
Symbol: yfdC

Functional classification:
* KEGG Orthology (KO) > Not Included in Pathway or Brite > Unclassified: signaling and cellular processes > Transport

Genes in model organisms:
* Escherichia coli K-12 MG1655: yfdC
* Pseudomonas aeruginosa PAO1: PA2777

Cross-references:
* COG: COG2116
* GO: 0015499
* TC: 1.A.16.4
